SynGO synapse annotation of Ntng2
Organism: Mus musculus
Type: Gene Ontology causal activity model
Rationale: Note: Netrin-G2; NTNG2 is a postsynaptic protein. Fig.3: "Overexpression of NGL-2 increases the number of PSD-95-positive dendritic protrusions through both PSD-95-dependent and PSD-95-independent mechanisms" Figure 6: "Direct aggregation of NGL-2 on the dendritic surface induces clustering of excitatory postsynaptic proteins". Experimental description: Methods Immunoelectron microscopy. For quantitative electron microscopy, we used two immunoreacted sections from each of two rats labeled with secondary antibody to rabbit Fab fragments coupled to 10 nm gold particles (British BioCell). Coculture assay. Coculture assays were performed essentially as described (17,18). (ref. 17) Cell Culture. Hippocampal neuron cultures were prepared from E18 rat embryos. DNA constructs. Full-length mouse NGL-2 (DQ177325, aa 1-652; from a brain cDNA library; Clontech) and NGL-2 ΔC (1-649) were subcloned into pEGFP-N1.

Annotated activities:
1. activity of Ntng2 [cell-based assay, confocal microscopy, over expression analysis: PMID 16980967]
   part of: postsynaptic specialization assembly (occurs in glutamatergic synapse (part of hippocampal formation)) [PMID 16980967]

Gene products: Ntng2